Relations of Homo sapiens cysteaminium in HumanCyc, through Pathway Commons
These relations were computed from reaction records, so a cited paper may support only one of the underlying steps.

cysteaminium is produced from pantetheine [PMID 8934567, 10567687, 11491533, 22155241, 25478849, 32234503].